Organism: Leishmania infantum
EC: 1.3.1.-, 1.7.1.-
Specific function: May function as a flavin mononucleotide (FMN)-dependent alkene reductase on substrates carrying alpha,beta-unsaturated carbonyl groups (ketones, aldehydes, carboxylic acids, esters, lactones or cyclic imides). The catalysis depends on NAD(P)H, which acts as hydride donor for the reduction. Seems to be involved in metabolic pathways required for efficient replication of amastigotes within macrophages.Acts as a FMN-dependent nitroreductase that activates anti-leishmanial bicyclic nitroaromatic prodrugs including delamanid, DNDI-VL-2098 and (R)-PA-824, forming toxic products that kill the parasites.
Domains: Oxidored_FMN (PF00724)

## Associated metabolites
Delamanid

## Gene Ontology
Cellular component: cytosol
Molecular function: FMN binding; oxidoreductase activity, acting on NAD(P)H, nitrogenous group as acceptor

## References
PMID 17572675, PMID 27812217

Protein: Probable flavin mononucleotide-dependent alkene reductase (gene (REFSEQ) PUTATIVE NADH:FLAVIN OXIDOREDUCTASE/NADH OXIDASE, UniProt E9AGH7, HMDBP13346); also called Flavin mononucleotide-dependent nitroreductase, NTR2